Interferon-I antiviral response, antagonized by SARS-CoV-2 leads to Increased SARS-CoV-2 production
Key event relationship 2497, AOP-Wiki
Upstream event: Interferon-I antiviral response, antagonized by SARS-CoV-2
Downstream event: Increased SARS-CoV-2 production

Taxa (evidence): Homo sapiens (high), mammals
Life stages: All life stages (moderate)
Sex: Unspecific (high)

Part of:
- Binding of SARS-CoV-2 to ACE2 receptor leading to acute respiratory distress associated mortality (AOP 320)
- Binding to ACE2 leading to thrombosis and disseminated intravascular coagulation (AOP 379)
- Binding of SARS-CoV-2 to ACE2 in enterocytes leads to intestinal barrier disruption (AOP 422)
- Binding of SARS-CoV-2 to ACE2 leads to viral infection proliferation (AOP 430)
- Binding of SARS-CoV-2 to ACE2 leads to hyperinflammation (via cell death) (AOP 468)

Description:
The normal function of the host’s innate immune response to viruses is the expression of interferons (IFN) which in turn stimulates the expression of many interferon-stimulated gene (ISG) proteins with antiviral functions (Amor et al., 2020; Harrison et al., 2020). ISGs generally function to inhibit viral replication (Yang and Li, 2020). The SARS-CoV-2 antagonism of the IFN-I pathway delays or curtails the expression of IFN-I and ISG proteins. This results in the downstream event, SARS-CoV-2 production, increased. The increase in SARS-CoV-2 viral production can be measured as viral load, which can contribute to both transmission to new hosts and more severe disease. This KER details the specific ISGs that inhibit viral replication, and demonstrates the difference in how SARS-CoV-2 negates the function of these proteins or delays their expression compared to other viruses to successfully increase its numbers.

Evidence collection:
Evidence collection strategy for this KER uses the same logic as for other events and relationships in this AOP.

Weight of evidence:
See below.

Biological plausibility:
The functional relationships between the upstream IFN-I antagonism and downstream increase in SARS-CoV-2 viral replication is biologically plausible via the suppression of IFN through interaction inhibition of the host pathway proteins by viral proteins. This in turn would lead to suppressing the expression of ISGs that have been demonstrated to inhibit replication. The effects of ISGs on viral replication has been demonstrated for several viruses (Schoggins et al., 2011). SARS-CoV-2 replication may be impacted by different ISGs than other families of viruses. A gain-of-function analysis evaluating the impacts of ISGs on SARS-CoV-2 viral replication (Martin-Sancho et al., 2021) showed that a specific subset of ISGs when stably overexpressed in cultured human cells infected with SARS-CoV-2 controlled viral infection, including RNA binding proteins that suppress viral RNA synthesis and ISGs inhibiting viral assembly and egress. Therefore, the lack of these ISGs due to antagonism of the IFN-I pathway leads to increased viral replication.

Empirical evidence:
Evidence from patients who contracted COVID-19 supports the relationship between IFN antagonism and viral production:
- Busnadiego et al. (2020) found that different IFNs upregulate ACE2 to differing degrees, but all IFNs elevated ISGs and inhibited SARS-CoV-2 replication in a dose-dependent manner. Some people have developed autoimmunity toward their own IFN proteins (Bastard et al., 2021; Lopez et al., 2021). They produce autoantibodies that block even exogenously administered IFN, and this has resulted in more severe COVID-19 disease in these patients. Also, Zhang et al., (2020) note inborn errors (genetic mutations) in IFN-I immunity that result in severe COVID-19.
- Cheemarla et al. (2021) used patient nasopharyngeal samples and airway epithelial organoids. COVID-19 patient samples had upregulated ISG RNAs in the upper respiratory tract. SARS-CoV-2 replicated exponentially when unchecked, doubling in 6 h. ISGs rose with viral replication and peaked as viral load declined. Rhinovirus infection before SARS-CoV-2 exposure caused ISG induction to accelerate and stopped SARS-CoV-2 replication, while blocking ISG induction increased viral replication.
- Hadjadj et al. (2020) report a phenotype in severe COVID-19 patients with no IFNβ, low IFNα, persistent blood viral load and exacerbated inflammatory response.
- Hatton et al. (2021) use human nasal epithelium differentiated at the air-liquid interface (ALI) cultures (organoids) to show delayed induction of IFN-I and -III in SARS-CoV-2 compared to influenza A virus. They found that exogenous IFNs administered pre-exposure or early in infection controlled SARS-CoV-2 replication.

Uncertainties and inconsistencies:
Schuhenn et al. (2022) found that differential immune signatures of IFNα subtypes suppress SARS-CoV-2 infection by treating primary human airway epithelial cells (hAEC) with different IFNα subtypes during SARS-CoV-2 infection. The most effective antiviral subtype was IFNα5, against both in vitro and in vivo infected mice, and additive effects with the antiviral drug remdesivir in cell culture.
Rouchka et al., (2021) found that there is not only wide variation in nasopharyngeal viral loads in COVID-19 patients early in infection, but also that viral loads were strongly correlated with host gene expression associated with IFNα-inducible cellular antiviral response genes (ISGs). Also, patients with mild symptoms were often found to have a higher viral load than those with severe disease, indicating lack of correlation between susceptibility to severe disease, and susceptibility to viral replication.
In review articles, Yang and Li (2020) and Samuel (2023) discuss the relationship between the IFN antiviral response and viral replication. Yang et al. focus on ISGs with multiple mechanisms that inhibit viral replication by sensing, degrading, or repressing expression of viral RNA. These ISGs may use a variety of co-factors, which indicates the highly complex nature of the type I IFN response. Samuel et al. report that overall genetic variability of both SARS-CoV-2 and the human host affect the IFN response, and viral replication is in turn sensitive to variation in IFN antiviral action.
These studies point out inconsistencies in quantity and type of IFN expression or administration in patients and COVID-19 disease outcome, but confirming the link between IFN-I response and viral replication. There is uncertainty in the fact that several IFN-I pathway components have been variously implicated. Because many different IFN subtypes and subsequently many different ISGs and cofactors may be involved, not only the specific repertoire of ISGs expressed may differ among individuals, but also the quantity of each ISG may influence viral production.

Known modulating factors:
IFN has been the subject of studies for potential therapeutic value to enhance the antiviral response. However, IFN administered too late, in the inflammatory stage (post-symptom onset), led to long-lasting harm and worsened disease outcome (Sodeifian et al., 2021). Therapeutics used in COVID-19 patients tend to target either the ACE2 binding, downstream inflammatory response, or viral replication via inhibition of the viral RNA-dependent, RNA polymerase to block viral genome replication (i.e., Remdesivir) (Narayanan and Parimon, 2022). No other therapeutics were found to be relevant to this KER, i.e., specifically targeted to IFN components or ISGs leading to supressed viral replication (see WHO 2021 and Terracciano et al., 2021).
It is known that per- and poly-fluorinated alkyl substances (PFAS), air pollutants, and other environmental chemicals are implicated in SARS-CoV-2 susceptibility and COVID-19 disease severity (Marques et al., 2022; Nielsen et al., 2021; Xu et al., 2021). However, it is currently unknown whether or how the mechanisms of action are related to blocking IFN components or ISGs, leading to viral replication.
Genetic factors are of importance to this KER: Autoantibodies against IFN, as noted, block even exogenously administered IFN, resulting in more severe disease (Quarleri and Delpino, 2021; Bastard et al., 2021; Busnadiego et al., 2020; Lopez et al., 2021). There are 15 known clinically recessive and inborn errors of type I IFN immunity (Zhang et al., 2022). Four of these including X-linked recessive TLR7 deficiency, and autosomal recessive IFNAR1, STAT2, or TYK2 deficiencies were found in children with moderate to critical pneumonia due to COVID-19. Zhang et al. (2022) also reported enhanced SARS-CoV-2 replication measured as expression of viral nucleocapsid (N-protein) in STAT2- and TYK2-deficient patients’ cells.

Quantitative understanding:
The current quantitative understanding of this relationship is described below.

Response-response relationship:
Busnadiego et al., (2020) found an inverse, linear relationship between IFNβ or IFNλ1 concentration and viral titer, measured as plaque forming units (PFU) in primary human bronchial epithelial cells (BEpCs) differentiated and grown at an air-liquid interface (ALI). However, the upstream event of IFN antagonism is not represented by administered IFN but by antagonism of the IFN response, and does not answer the question of what dose of antagonist results in increased viral replication in a host system, where viral replication is not normal biology. Comparatively, difference in IFN expression between cells infected with influenza A virus vs. SARS-CoV-2 showed significantly higher IFNβ and IFNλ1 for influenza at both 6 and 24 hours post-infection, but this was not tied to relative viral production (Hatton et al., 2021).
The key event of IFN-I response antagonism encompasses a broad range of stressors and targets: 1) viral proteins interacting with pathway proteins leading to IFN expression, 2) the IFN subtypes that induce the expression of ISGs, and 3) the variation in type and amount of ISGs expressed, which also varies with cell/tissue type. Viral replication related to these factors is also dependent on the dose of virus to which the individual host is exposed and the genetic make-up and overall condition of that individual. These factors may explain the variable results in IFN dose-viral production response determination, and why the actual response-response relationship for this KER, between the viral dose resulting in antagonism and viral replication increase, have not been determined. Saheb Sharif-Askari et al., 2022 concluded that more mechanistic studies are needed to quantify the amount of early IFN required to overcome SARS-CoV-2 antagonism and prevent replication. Polyinosinic:polycytidylic acid [poly(I:C)] is a synthetic analog of double-strand RNA (dsRNA) that can stimulate IFN production. The use of poly(I:C) administered before and during SARS-CoV-2 infection in mice increased ISGs and lowered viral loads (Tamir et al., 2022) but was administered at different time points rather than at different dose concentrations. Poly(I:C) dosing may be a potential method to quantify the IFN stimulation needed to overcome SARS-CoV-2 antagonism.

Time scale:
The viral entry MIE and early KEs coincide with the time from exposure to symptoms, within which are the latent period, or time from exposure to infectiousness, and the serial interval, or the time interval between the onset of symptoms in the primary (index) and secondary (contact) case. Pre-symptomatic transmission occurs from about 3 days after exposure to symptom onset at about day 5-7, viral load peaks from about day 5-7 to day 9-11, and the host can remain infectious to symptom clearance or death (Byrne et al. 2020). IFN administered prior to exposure or within the latent period window can stop replication (Sodeifian et al., 2021). In a study using a primary nasal cell model (differentiated at air-liquid interface), the virus did not proliferate beyond the limit of assay detection if treated with IFN beta or lambda 16 hours prior to infection, and virus was significantly reduced in cultures treated 6h post-infection compared to untreated cultures. Treatments 24h post infection were not significantly different from untreated controls for either type of IFN (Hatton et al., 2021). This would suggest that viral antagonism of IFN occurring during the first 24h post viral entry allows viral loads to be generated likely concurrently, reaching transmissible levels within 72h post viral entry.

Feedback loops:
RIG-Like Receptors (RLRs) including MDA5 are Pattern Recognition Receptors (PRRs) that recognize Pathogen-Associated Molecular Patterns (PAMPs) like viral RNA and start signalling cascades to express IFNs. These PRRs and other proteins in the pathway, including STAT1 and STAT2 involved in transcription of the ISGs, are also regulated by IFN, and therefore are themselves ISGs (Yang and Li, 2020). As RNA from most viruses is detected, signalling to express more ISGs increases, and more IFN is expressed (Michalska et al., 2018). However, SARS-CoV-2 inhibits these and other components of the IFN pathway to delay expression of ISGs, and viral production goes unchecked, actually disrupting the normal antiviral positive feedback loop. In fact, SARS-CoV-2 can co-opt another ISG, interferon-induced transmembrane protein 2 (IFITM2), for efficient replication in human lung, heart, and gut cells (Nchioua et al., 2022), which might also be considered a positive feedback loop (i.e., the more IFITM2 is expressed, the more the virus replicates). However, IFITM2 and 3 have also shown antiviral activity toward SARS-CoV-2 (Shi et al., 2021), therefore the conflicting results require more research.

Taxonomic applicability:
Sex. In a large study modelling URT viral load dynamics drawn from measurements in 605 human subjects, variations over 5 orders of magnitude in URT viral load from the time of symptom onset was not explained by age, sex, or severity of illness. Additionally, these variables did not explain modelling results concerning control of viral load by immune responses in the early (innate) or late (adaptive) phases (Challenger et al. 2022). Other sources also support that rate of infection and measured viral load does not differ by gender (e.g., Arnold et al. 2022; Qi et al. 2021; Cheemarla et al. 2021). This evidence suggests that the components of the early antiviral response are not influenced by gender specific differences such as sex hormone levels or sex chromosomes to the extent of affecting viral load.
Life Stage. To apply to this KER, studies would need to show differences in IFN or ISGs correlated with viral load and differing by age. Saheb Sharif-Askari et al. (2022) reported that children had higher expression of IFN-I and associated ISGs than adults, but did not measure viral loads. Euser et al. (2021) found that SARS-CoV-2 viral loads increase with age, but did not measure IFN or ISGs. Literature that connects the two factors for age in humans was not found.
Taxonomic. No non-mammalian vertebrates have been found to become infected with SARS-CoV-2. Many mammals have tested positive and several are known to shed and transmit the virus, however the prevalent aspects of non-human mammalian infection and transmission found in the literature are ACE2 binding capacity and measures of viral load. For the few species for which IFN is mentioned in the literature (Mostaquil et al., 2020; Rui et al., 2021; Hameedi et al., 2022), the potential IFN antagonism is not linked to resulting increase in viral replication, except in the golden hamster, Mesocricetus auratus (Hoagland et al., 2021). The hamsters were Infected with SARS-CoV-2 resulting in high levels of virus in the upper and lower respiratory tracts and an IFN-I response that was not sufficient to control COVID-19 progression. Direct contact resulted in inoculated hamsters transmitting the virus to naïve hamsters. When intranasal IFN-I was administered to the hamsters, viral replication was reduced and transmission was prevented (Hoagland et al., 2021). For bats, IFN and ISGs are constitutively expressed and therefore may contribute to immune tolerance and lack of replication of SARS-CoV-2 in many bat species (Irving et al., 2021). Differential susceptibility and viral shedding has been found across mammalian species (EFSA/Nielson et al., 2023), and it is likely that differences in IFN-I response may be involved. Therefore, more studies are needed in diverse taxa to assess the tDOA for IFN-I antagonism leading to increase in SARS-CoV-2 replication across the potentially susceptible species.

References:
Amor, S., Fernández Blanco, L., & Baker, D. (2020). Innate immunity during SARS-CoV-2: Evasion strategies and activation trigger hypoxia and vascular damage. Clinical and Experimental Immunology, 202(2), 193–209. https://doi.org/10.1111/cei.13523
Arnold, C. G., Libby, A., Vest, A., Hopkinson, A., & Monte, A. A. (2022). Immune mechanisms associated with sex-based differences in severe COVID-19 clinical outcomes. Biology of Sex Differences, 13(1), 7. https://doi.org/10.1186/s13293-022-00417-3
Bastard, P., Orlova, E., Sozaeva, L., Lévy, R., James, A., Schmitt, M. M., Ochoa, S., Kareva, M., Rodina, Y., Gervais, A., Le Voyer, T., Rosain, J., Philippot, Q., Neehus, A.-L., Shaw, E., Migaud, M., Bizien, L., Ekwall, O., Berg, S., … Lionakis, M. S. (2021). Preexisting autoantibodies to type I IFNs underlie critical COVID-19 pneumonia in patients with APS-1. Journal of Experimental Medicine, 218(7), e20210554. https://doi.org/10.1084/jem.20210554
Busnadiego, I., Fernbach, S., Pohl, M. O., Karakus, U., Huber, M., Trkola, A., Stertz, S., & Hale, B. G. (2020). Antiviral Activity of Type I, II, and III Interferons Counterbalances ACE2 Inducibility and Restricts SARS-CoV-2. mBio, 11(5), e01928-20. https://doi.org/10.1128/mBio.01928-20
Byrne, A. W., McEvoy, D., Collins, A. B., Hunt, K., Casey, M., Barber, A., Butler, F., Griffin, J., Lane, E. A., McAloon, C., O’Brien, K., Wall, P., Walsh, K. A., & More, S. J. (2020). Inferred duration of infectious period of SARS-CoV-2: Rapid scoping review and analysis of available evidence for asymptomatic and symptomatic COVID-19 cases. BMJ Open, 10(8), e039856. https://doi.org/10.1136/bmjopen-2020-039856
Challenger, J. D., Foo, C. Y., Wu, Y., Yan, A. W. C., Marjaneh, M. M., Liew, F., Thwaites, R. S., Okell, L. C., & Cunnington, A. J. (2022). Modelling upper respiratory viral load dynamics of SARS-CoV-2. BMC Medicine, 20(1), 25. https://doi.org/10.1186/s12916-021-02220-0
Cheemarla, N. R., Watkins, T. A., Mihaylova, V. T., Wang, B., Zhao, D., Wang, G., Landry, M. L., & Foxman, E. F. (2021). Dynamic innate immune response determines susceptibility to SARS-CoV-2 infection and early replication kinetics. Journal of Experimental Medicine, 218(8), e20210583. https://doi.org/10.1084/jem.20210583
EFSA Panel on Animal Health and Welfare (AHAW), Nielsen, S. S., Alvarez, J., Bicout, D. J., Calistri, P., Canali, E., Drewe, J. A., Garin‐Bastuji, B., Gonzales Rojas, J. L., Gortázar, C., Herskin, M., Michel, V., Miranda Chueca, M. Á., Padalino, B., Pasquali, P., Roberts, H. C., Spoolder, H., Velarde, A., Viltrop, A., … Ståhl, K. (2023). SARS‐CoV‐2 in animals: Susceptibility of animal species, risk for animal and public health, monitoring, prevention and control. EFSA Journal, 21(2). https://doi.org/10.2903/j.efsa.2023.7822
Euser, S., Aronson, S., Manders, I., Van Lelyveld, S., Herpers, B., Sinnige, J., Kalpoe, J., Van Gemeren, C., Snijders, D., Jansen, R., Schuurmans Stekhoven, S., Van Houten, M., Lede, I., Cohen Stuart, J., Slijkerman Megelink, F., Kapteijns, E., Den Boer, J., Sanders, E., Wagemakers, A., & Souverein, D. (2022). SARS-CoV-2 viral-load distribution reveals that viral loads increase with age: A retrospective cross-sectional cohort study. International Journal of Epidemiology, 50(6), 1795–1803. https://doi.org/10.1093/ije/dyab145
Hadjadj, J., Yatim, N., Barnabei, L., Corneau, A., Boussier, J., Smith, N., Péré, H., Charbit, B., Bondet, V., Chenevier-Gobeaux, C., Breillat, P., Carlier, N., Gauzit, R., Morbieu, C., Pène, F., Marin, N., Roche, N., Szwebel, T.-A., Merkling, S. H., … Terrier, B. (2020). Impaired type I interferon activity and inflammatory responses in severe COVID-19 patients. Science, 369(6504), 718–724. https://doi.org/10.1126/science.abc6027
Hameedi, M. A., T. Prates, E., Garvin, M. R., Mathews, I. I., Amos, B. K., Demerdash, O., Bechthold, M., Iyer, M., Rahighi, S., Kneller, D. W., Kovalevsky, A., Irle, S., Vuong, V.-Q., Mitchell, J. C., Labbe, A., Galanie, S., Wakatsuki, S., & Jacobson, D. (2022). Structural and functional characterization of NEMO cleavage by SARS-CoV-2 3CLpro. Nature Communications, 13(1), 5285. https://doi.org/10.1038/s41467-022-32922-9
Harrison, A. G., Lin, T., & Wang, P. (2020). Mechanisms of SARS-CoV-2 Transmission and Pathogenesis. Trends in Immunology, 41(12), 1100–1115. https://doi.org/10.1016/j.it.2020.10.004
Hatton, C. F., Botting, R. A., Dueñas, M. E., Haq, I. J., Verdon, B., Thompson, B. J., Spegarova, J. S., Gothe, F., Stephenson, E., Gardner, A. I., Murphy, S., Scott, J., Garnett, J. P., Carrie, S., Powell, J., Khan, C. M. A., Huang, L., Hussain, R., Coxhead, J., … Duncan, C. J. A. (2021). Delayed induction of type I and III interferons mediates nasal epithelial cell permissiveness to SARS-CoV-2. Nature Communications, 12(1), 7092. https://doi.org/10.1038/s41467-021-27318-0
Hoagland, D. A., Møller, R., Uhl, S. A., Oishi, K., Frere, J., Golynker, I., Horiuchi, S., Panis, M., Blanco-Melo, D., Sachs, D., Arkun, K., Lim, J. K., & tenOever, B. R. (2021). Leveraging the antiviral type I interferon system as a first line of defense against SARS-CoV-2 pathogenicity. Immunity, 54(3), 557-570.e5. https://doi.org/10.1016/j.immuni.2021.01.017
Irving, A. T., Ahn, M., Goh, G., Anderson, D. E., & Wang, L.-F. (2021). Lessons from the host defences of bats, a unique viral reservoir. Nature, 589(7842), 363–370. https://doi.org/10.1038/s41586-020-03128-0
Marquès, M., & Domingo, J. L. (2022). Positive association between outdoor air pollution and the incidence and severity of COVID-19. A review of the recent scientific evidences. Environmental Research, 203, 111930. https://doi.org/10.1016/j.envres.2021.111930
Martin-Sancho, L., Lewinski, M. K., Pache, L., Stoneham, C. A., Yin, X., Becker, M. E., Pratt, D., Churas, C., Rosenthal, S. B., Liu, S., Weston, S., De Jesus, P. D., O’Neill, A. M., Gounder, A. P., Nguyen, C., Pu, Y., Curry, H. M., Oom, A. L., Miorin, L., … Chanda, S. K. (2021). Functional landscape of SARS-CoV-2 cellular restriction. Molecular Cell, 81(12), 2656-2668.e8. https://doi.org/10.1016/j.molcel.2021.04.008
Michalska, A., Blaszczyk, K., Wesoly, J., & Bluyssen, H. A. R. (2018). A Positive Feedback Amplifier Circuit That Regulates Interferon (IFN)-Stimulated Gene Expression and Controls Type I and Type II IFN Responses. Frontiers in Immunology, 9, 1135. https://doi.org/10.3389/fimmu.2018.01135
Moustaqil, M., Ollivier, E., Chiu, H.-P., Van Tol, S., Rudolffi-Soto, P., Stevens, C., Bhumkar, A., Hunter, D. J. B., Freiberg, A. N., Jacques, D., Lee, B., Sierecki, E., & Gambin, Y. (2021). SARS-CoV-2 proteases PLpro and 3CLpro cleave IRF3 and critical modulators of inflammatory pathways (NLRP12 and TAB1): Implications for disease presentation across species. Emerging Microbes & Infections, 10(1), 178–195. https://doi.org/10.1080/22221751.2020.1870414
Narayanan, D., & Parimon, T. (2022). Current Therapeutics for COVID-19, What We Know about the Molecular Mechanism and Efficacy of Treatments for This Novel Virus. International Journal of Molecular Sciences, 23(14), 7702. https://doi.org/10.3390/ijms23147702
Nchioua, R., Schundner, A., Kmiec, D., Prelli Bozzo, C., Zech, F., Koepke, L., Graf, A., Krebs, S., Blum, H., Frick, M., Sparrer, K. M. J., & Kirchhoff, F. (2022). SARS-CoV-2 Variants of Concern Hijack IFITM2 for Efficient Replication in Human Lung Cells. Journal of Virology, 96(11), e00594-22. https://doi.org/10.1128/jvi.00594-22
Nielsen, C., & Jöud, A. (2021). Susceptibility to COVID-19 after High Exposure to Perfluoroalkyl Substances from Contaminated Drinking Water: An Ecological Study from Ronneby, Sweden. International Journal of Environmental Research and Public Health, 18(20), 10702. https://doi.org/10.3390/ijerph182010702
Qi, S., Ngwa, C., Morales Scheihing, D. A., Al Mamun, A., Ahnstedt, H. W., Finger, C. E., Colpo, G. D., Sharmeen, R., Kim, Y., Choi, H. A., McCullough, L. D., & Liu, F. (2021). Sex differences in the immune response to acute COVID-19 respiratory tract infection. Biology of Sex Differences, 12(1), 66. https://doi.org/10.1186/s13293-021-00410-2
Quarleri, J., & Delpino, M. V. (2021). Type I and III IFN-mediated antiviral actions counteracted by SARS-CoV-2 proteins and host inherited factors. Cytokine & Growth Factor Reviews, 58, 55–65. https://doi.org/10.1016/j.cytogfr.2021.01.003
Rouchka, E. C., Chariker, J. H., Alejandro, B., Adcock, R. S., Singhal, R., Ramirez, J., Palmer, K. E., Lasnik, A. B., Carrico, R., Arnold, F. W., Furmanek, S., Zhang, M., Wolf, L. A., Waigel, S., Zacharias, W., Bordon, J., & Chung, D. (2021). Induction of interferon response by high viral loads at early stage infection may protect against severe outcomes in COVID-19 patients. Scientific Reports, 11(1), 15715. https://doi.org/10.1038/s41598-021-95197-y
Rui, Y., Su, J., Shen, S., Hu, Y., Huang, D., Zheng, W., Lou, M., Shi, Y., Wang, M., Chen, S., Zhao, N., Dong, Q., Cai, Y., Xu, R., Zheng, S., & Yu, X.-F. (2021). Unique and complementary suppression of cGAS-STING and RNA sensing- triggered innate immune responses by SARS-CoV-2 proteins. Signal Transduction and Targeted Therapy, 6(1), 123. https://doi.org/10.1038/s41392-021-00515-5
Saheb Sharif-Askari, N., Saheb Sharif-Askari, F., Hafezi, S., Kalaji, Z., Temsah, M., Almuhsen, S., Alsafar, H. S., Hamid, Q., & Halwani, R. (2022). Airways tissue expression of type I interferons and their stimulated genes is higher in children than adults. Heliyon, 8(11), e11724. https://doi.org/10.1016/j.heliyon.2022.e11724
Samuel, C. E. (2023). Interferon at the crossroads of SARS-CoV-2 infection and COVID-19 disease. Journal of Biological Chemistry, 299(8), 104960. https://doi.org/10.1016/j.jbc.2023.104960
Schoggins, J. W., Wilson, S. J., Panis, M., Murphy, M. Y., Jones, C. T., Bieniasz, P., & Rice, C. M. (2011). A diverse range of gene products are effectors of the type I interferon antiviral response. Nature, 472(7344), 481–485. https://doi.org/10.1038/nature09907
Schuhenn, J., Meister, T. L., Todt, D., Bracht, T., Schork, K., Billaud, J.-N., Elsner, C., Heinen, N., Karakoese, Z., Haid, S., Kumar, S., Brunotte, L., Eisenacher, M., Di, Y., Lew, J., Falzarano, D., Chen, J., Yuan, Z., Pietschmann, T., … Pfaender, S. (2022). Differential interferon-α subtype induced immune signatures are associated with suppression of SARS-CoV-2 infection. Proceedings of the National Academy of Sciences, 119(8), e2111600119. https://doi.org/10.1073/pnas.2111600119
Shi, G., Kenney, A. D., Kudryashova, E., Zani, A., Zhang, L., Lai, K. K., Hall‐Stoodley, L., Robinson, R. T., Kudryashov, D. S., Compton, A. A., & Yount, J. S. (2021). Opposing activities of IFITM proteins in SARS‐CoV‐2 infection. The EMBO Journal, 40(3), e106501. https://doi.org/10.15252/embj.2020106501
Sodeifian, F., Nikfarjam, M., Kian, N., Mohamed, K., & Rezaei, N. (2022). The role of type I interferon in the treatment of COVID‐19. Journal of Medical Virology, 94(1), 63–81. https://doi.org/10.1002/jmv.27317
Tamir, H., Melamed, S., Erez, N., Politi, B., Yahalom-Ronen, Y., Achdout, H., Lazar, S., Gutman, H., Avraham, R., Weiss, S., Paran, N., & Israely, T. (2022). Induction of Innate Immune Response by TLR3 Agonist Protects Mice against SARS-CoV-2 Infection. Viruses, 14(2), 189. https://doi.org/10.3390/v14020189
WHO Solidarity Trial Consortium. (2021). Repurposed Antiviral Drugs for Covid-19—Interim WHO Solidarity Trial Results. New England Journal of Medicine, 384(6), 497–511. https://doi.org/10.1056/NEJMoa2023184
Xu, Y., Nielsen, C., Li, Y., Hammarstrand, S., Andersson, E. M., Li, H., Olsson, D. S., Engström, K., Pineda, D., Lindh, C. H., Fletcher, T., & Jakobsson, K. (2021). Serum perfluoroalkyl substances in residents following long-term drinking water contamination from firefighting foam in Ronneby, Sweden. Environment International, 147, 106333. https://doi.org/10.1016/j.envint.2020.106333
Yang, E., & Li, M. M. H. (2020). All About the RNA: Interferon-Stimulated Genes That Interfere With Viral RNA Processes. Frontiers in Immunology, 11, 605024. https://doi.org/10.3389/fimmu.2020.605024
Zhang, Q., Bastard, P., Liu, Z., Le Pen, J., Moncada-Velez, M., Chen, J., Ogishi, M., Sabli, I. K. D., Hodeib, S., Korol, C., Rosain, J., Bilguvar, K., Ye, J., Bolze, A., Bigio, B., Yang, R., Arias, A. A., Zhou, Q., Zhang, Y., … Zhang, X. (2020). Inborn errors of type I IFN immunity in patients with life-threatening COVID-19. Science, 370(6515), eabd4570. https://doi.org/10.1126/science.abd4570
Zhang, Q., Matuozzo, D., Le Pen, J., Lee, D., Moens, L., Asano, T., Bohlen, J., Liu, Z., Moncada-Velez, M., Kendir-Demirkol, Y., Jing, H., Bizien, L., Marchal, A., Abolhassani, H., Delafontaine, S., Bucciol, G., COVID Human Genetic Effort, Abel, L., Abolhassani, H., … Casanova, J.-L. (2022). Recessive inborn errors of type I IFN immunity in children with COVID-19 pneumonia. Journal of Experimental Medicine, 219(8), e20220131. https://doi.org/10.1084/jem.20220131